Reaction: phenol,NADH:oxygen oxidoreductase (2-hydroxylating)
KEGG reaction R10043

[Equation]
Phenol + Oxygen + NADH + H+ <=> Catechol + NAD+ + H2O

[Compounds]
* H2O (C00001, H2O)
* NAD+ (C00003, C21H28N7O14P2)
* NADH (C00004, C21H29N7O14P2)
* Oxygen (C00007, O2)
* H+ (C00080, H)
* Catechol (C00090, C6H6O2)
* Phenol (C00146, C6H6O)

[Substrate-product pairs]
* NAD+ / NADH (RC00001)
* Catechol / Phenol (RC00046)

[Pathways]
* Chlorocyclohexane and chlorobenzene degradation (map00361)
* Benzoate degradation (map00362)
* Metabolic pathways (map01100)
* Microbial metabolism in diverse environments (map01120)
* Degradation of aromatic compounds (map01220)

[Modules]
* Benzene degradation, benzene => catechol (M00548)

[Enzymes]
* phenol 2-monooxygenase (NADH) (EC 1.14.13.244)

[Orthologs]
* phenol/toluene 2-monooxygenase (NADH) P3/A3 (dmpN, poxD, K16242)
* phenol/toluene 2-monooxygenase (NADH) P1/A1 (dmpL, poxB, K16243)
* phenol/toluene 2-monooxygenase (NADH) P2/A2 (dmpM, poxC, K16244)
* phenol/toluene 2-monooxygenase (NADH) P4/A4 (dmpO, poxE, K16245)
* phenol/toluene 2-monooxygenase (NADH) P5/A5 (dmpP, poxF, K16246)
* phenol/toluene 2-monooxygenase (NADH) P0/A0 (dmpK, poxA, K16249)

[Cross-references]
* RHEA: 57955
